N-acetylmuramate degradation in Salmonella paratyphi B (strain ATCC BAA-1250 / SPB7)

Class: Amino-sugar metabolism

Member: N-acetylmuramic acid 6-phosphate etherase, gene murQ (SPAB_00355), UniProt A9N1U1, EC 4.2.1.126
  N-acetyl-D-muramate 6-phosphate + H2O = N-acetyl-D-glucosamine 6-phosphate + (R)-lactate [RHEA:26410]
  Evidence for the pathway: by sequence model
